Relations of Homo sapiens LIMD1 in Comparative Toxicogenomics Database, through Pathway Commons
Gene-to-gene relations here were derived automatically, often by joining two papers through a shared chemical. They need not mean that one gene acts on the other.

LIMD1 has its state changed by ABCC1 [PMID 12018890, 23052202, 26598702]; AQP7 [PMID 11972053, 32406909]; AQP9 [PMID 11972053, 15336539, 16968895, 19100828, 19341753, 23563754 and 3 more]; AS3MT [PMID 28537708, 32406909]; CSF3 [PMID 22940758, 26598702]; CTSL [PMID 23968587, 32406909]; GSTO1 [PMID 16930657, 32406909]; OGA; PNP [PMID 12928150, 19248796, 32406909]; SLC2A1 [PMID 17064664, 26598702]; SLCO1B1 [PMID 16479312, 32406909].
LIMD1 is affected by (-)-epigallocatechin 3-gallate [PMID 22079256]; 2,3,7,8-tetrachlorodibenzodioxine [PMID 21570461, 22298810]; 2-palmitoylglycerol [PMID 37199045]; 4,4'-sulfonyldiphenol [PMID 31601247]; Arsenic [PMID 25304211]; Arsenic Trioxide [PMID 26598702]; N(alpha)-methyl-L-tryptophan [PMID 31054353]; arsenite(3-) [PMID 32406909]; benzo[a]pyrene [PMID 27901495]; bortezomib [PMID 20977926]; butanal [PMID 26079696]; caffeine [PMID 35688186]; coumarin [PMID 35688186]; dicrotophos [PMID 28302478]; enzyme inhibitor [PMID 23301498]; ivermectin [PMID 32959892]; levonorgestrel [PMID 19074003]; methotrexate [PMID 24449571]; paracetamol [PMID 21420995]; potassium chromate [PMID 22079256]; sodium arsenite [PMID 25879800]; testosterone undecanoate [PMID 19074003]; valproic acid [PMID 23179753, 25979313, 29154799].
LIMD1 is in a complex with G3BP1.